Organism: Homo sapiens

Regulation collected from pathway and interaction resources:
Binding partners, no direction known: IRF3 [KEGG]; IRF7 [KEGG]; NFKB1 [KEGG]

Intercellular roles and location: ligand, secreted

Target: IFNW1
Identifier: P05000
Protein name: Interferon omega-1